A compound

## Properties
* Formula: C14H15N3O
* Exact mass: 241.1215
* Mol weight: 241.29

The compound described above: Ampalex
KEGG compound C13675
Also called: 1-Piperidinyl-6-quinoxalinyl-methanone; CX-516

## Cross-references
* CAS: 154235-83-3
* PubChem: 586267
* ChEBI: 34605
* PDB-CCD: CX5[PDBj]
* J-GLOBAL: J759.933A
